USP44-mediated stabilization of DDB2 to Facilitate Nucleotide Excision Repair (Human)
GO-CAM causal activity model. Organism: Homo sapiens.

Activities:
1. deubiquitinase activity, enabled by USP44 [PMID 33937266]
   input: DDB2 [PMID 33937266]
   occurs in: chromatin [PMID 33937266]
   part of: nucleotide-excision repair [PMID 33937266]
   directly positively regulates (+) step 2 (DDB2 damaged DNA binding) [PMID 33937266]
2. damaged DNA binding, enabled by DDB2 [PMID 33937266]
   occurs in: chromatin [PMID 33937266]
   part of: nucleotide-excision repair [PMID 33937266]
   directly positively regulates (+) step 3 (XPC DNA damage sensor activity) [PMID 33937266]
3. DNA damage sensor activity, enabled by XPC [PMID 33937266]
   occurs in: chromatin [PMID 33937266]
   part of: nucleotide-excision repair [PMID 33937266]

Gene products: DDB2, USP44, XPC